Organism: Homo sapiens
Source: CORUM
Cell line: COS-1 cells
Purification: chromatin immunoprecipitation assay
Reference: PMID 16724108

Subunits (2):
- AR (androgen receptor): Androgen receptor
- CTDSPL (CTD small phosphatase like): CTD small phosphatase-like protein

Complex: AR-CTDSPL complex
CTDSPL (SCP3) and two other family members, CTDSP2 (SCP2) and CTDSP1 (SCP1), attenuate androgen receptor (AR) transcriptional activity and are recruited in an androgen- and AR-dependent fashion onto the promoter of an AR-target gene.
Synonyms: AR-SCP3 complex
Functions: nucleus; regulation of DNA-templated transcription; response to testosterone; cellular response to steroid hormone stimulus
Drugs: Using luciferase reporter gene experiments in LNCaP cells, it was shown that testosterone increases the activity of the AR-CTDSPL complex (PMID: 16724108). However, CTDSPL is a repressor of AR transactivation activity.
